Reaction catalysed:
- chlorophyll a + 2 H(+) = pheophytin a + Mg(2+)
- chlorophyllide a + 2 H(+) = pheophorbide a + Mg(2+)
Rhea reactions: chlorophyll a + 2 H(+) = pheophytin a + Mg(2+) (RHEA:52788); chlorophyllide a + 2 H(+) = pheophorbide a + Mg(2+) (RHEA:52792)

Swiss-Prot proteins (3 in 1 organisms):
- Arabidopsis thaliana (Mouse-ear cress): SGR1 (O82741), SGR2 (Q66WT5), SGRL (Q94AQ9)

This is EC 4.99.1.10, magnesium dechelatase.
Other names: Mg-dechelatase
Class: Lyases (EC 4.-.-.-) > Other lyases (EC 4.99.-.-) > Other lyases (EC 4.99.1.-)
Comments:
- SGR has very low activity with chlorophyllide a and none with chlorophyll b.
- It acts on chlorophyll a both in its free form and in protein complex.
- SGRL, on the other hand, is more active with chlorophyllide a than with chlorophyll a.
- The magnesium formed is scavenged by MCS (metal-chelating substance).
